Mitochondrial intermembrane junctional complexes and their role in cell death
Mitochondrial intermembrane junctional complexes and their role in cell death. Martin Crompton. J Physiol. 2000 Nov 15;529(Pt 1):11-21. PMC2270179, F3

Mitochondria can be recruited into the apoptotic signalling pathway by Bid and Bax, which translocate from the cytosol to the mitochondrial outer membrane under apoptotic stimuli. Bid translocates as a truncated form (t-Bid) after cleavage by caspase-8. Bax is processed on the outer membrane to an active form (Bax*), a process possibly facilitated by t-Bid. Bax induces the release of apoptosis-inducing factor (AIF), procaspase-9, cytochrome c (cyt c) and other intermembrane space proteins to the cytosol. Cytochrome c binds to the adaptor protein Apaf-1, which is then able to bind procaspase-9 and -8, which are thus cleaved to their active forms.
